DMD (dystrophin)
Homo sapiens, PhosphoSitePlus regulatory sites

Protein type: Cytoskeletal; Motility/polarity/chemotaxis
UniProt: P11532

Modified sites with a known effect (2):
- S3066 phosphorylation: GPWERAIsPNKVPYY | domain WW | function: protein stabilization; molecular association, regulation | process: cytoskeletal reorganization | protein binding: DAG1 (induced) | PMID 25082828
- T3361 phosphorylation: YPMVEYCtPTTSGED | function: protein stabilization; molecular association, regulation | process: cytoskeletal reorganization | protein binding: DAG1 (induced) | PMID 25082828
